MNXR201294: reaction in the MetaNetX namespace

Reaction: IMP (MNXM1101868) + adenosine (MNXM1105760) = inosine (MNXM1103335) + AMP (MNXM728294)
Mass and charge balanced.
Compounds:
- IMP (MNXM1101868; chebi:58053), C10H11N4O8P, charge -2, SMILES O=C1NC=NC2=C1N=CN2[C@@H]1O[C@H](COP(=O)([O-])[O-])[C@@H](O)[C@H]1O
- adenosine (MNXM1105760; chebi:16335), C10H13N5O4, charge 0, SMILES NC1=NC=NC2=C1N=CN2[C@@H]1O[C@H](CO)[C@@H](O)[C@H]1O
- inosine (MNXM1103335; chebi:17596), C10H12N4O5, charge 0, SMILES OC[C@H]1O[C@@H](N2C=NC3=C2N=CN=C3O)[C@H](O)[C@@H]1O
- AMP (MNXM728294; chebi:456215), C10H12N5O7P, charge -2, SMILES NC1=NC=NC2=C1N=CN2[C@@H]1O[C@H](COP(=O)([O-])[O-])[C@@H](O)[C@H]1O

The same reaction in each source database:
- Rhea 69596: inosine + AMP = IMP + adenosine
